D-firefly luciferyl-CoA (cpd32942) in ModelSEED biochemistry

formula C32H38N9O18P3S3, charge -4, mass 1025.803; SMILES CC(C)(COP(=O)([O-])OP(=O)([O-])OC[C@H]1O[C@@H](n2cnc3c(N)ncnc32)[C@H](O)[C@@H]1OP(=O)([O-])[O-])[C@@H](O)C(=O)NCCC(=O)NCCSC(=O)[C@H]1CSC(c2nc3ccc(O)cc3s2)=N1; InChIKey UIZNKBFSRZHFMA-FDGSWQJKSA-J

Synonyms: D-photinus luciferyl-CoA

MetaCyc CPD-20211

Consumed in:
- D-firefly luciferyl-CoA <=> L-firefly luciferyl-CoA (rxn44346, EC 5.1.99.M3)
- H2O + D-firefly luciferyl-CoA => CoA + H+ + Photinus luciferin (rxn47914)